# UraR regulon

Organism: Burkholderia mallei ATCC 23344
Source: RegPrecise 3
Regulator type: Transcription factor
Size: 7 genes in 1 operons
Method: comparative genomics reconstruction; positions are relative to the first gene's start codon

Regulated operons:
- uraR-pbuT-hyuE-COG0726-uraO-allC-allA. Sites: ATTGTCGACAAA at -199 (score 5.3); ATTGTTGACAAT at -56 (score 5.2). Genes: uraR (BMA1511): Predicted transcriptional regulator for pyrimidine utilization, GntR family; pbuT (BMA1510): Xanthine/uracil permease; hyuE (BMA1509): Hydantoin racemase (EC 5.1.99.-); COG0726 (BMA1508): putative polysaccharide deacetylase family protein; uraO (BMA1507): Urate oxidase (EC 1.7.3.3); allC (BMA1505): Allantoicase (EC 3.5.3.4); allA (BMA1504): Ureidoglycolate hydrolase (EC 3.5.3.19).

Biological process: Pyrimidine utilization
Effector: Uracil
Regulator family: GntR/Others
Regulator locus tag: BMA1511
Regulog: UraR - Burkholderia
